Reaction: bauerenol (MNXM30302) = (S)-2,3-epoxysqualene (MNXM727928)
Mass and charge balanced.
Compounds:
- bauerenol (MNXM30302; metacycM:CPDQT-50), C30H50O, charge 0, SMILES C[C@H]1[C@H](C)CC[C@]2(C)CC[C@]3(C)C4=CC[C@H]5C(C)(C)[C@@H](O)CC[C@]5(C)[C@H]4CC[C@@]3(C)[C@H]12
- (S)-2,3-epoxysqualene (MNXM727928; chebi:15441), C30H50O, charge 0, SMILES CC(C)=CCC/C(C)=C/CC/C(C)=C/CC/C=C(\C)CC/C=C(\C)CC[C@@H]1OC1(C)C

The same reaction in each source database:
- MetaCyc: (3S)-2,3-epoxy-2,3-dihydrosqualene => bauerenol
- ModelSEED: Squalene 2,3-oxide = CPDQT-50

Names: RXNQT-4181; reac_1296
EC numbers: 5.4.99
Source identifiers: MetaCyc RXNQT-4181, ModelSEED rxn28912
MetaNetX MNXR123815
